[Protein-PII] (cpd12687) in ModelSEED biochemistry

formula C10H10N2O3R2, charge 0, mass 0.0; SMILES *NC(=O)[C@H](Cc1ccc(O)cc1)NC(*)=O

Synonyms: Nitrogen regulatory protein P-II; PROTEIN-PII

KEGG C05250

Formed in:
- URIDYLYL-PII <=> UMP + [Protein-PII] (rxn29944)
Consumed in:
- UTP + [Protein-PII] <=> PPi + Uridylyl-[protein-PII] (rxn06776, EC 2.7.7.59)